Reaction: (1R,2S)-1,2-dihydronaphthalene-1,2-diol (MNXM1690) + H(+) (MNXM1) + O2 (MNXM735438) + NADPH (MNXM738702) = NADP(+) (MNXM5) + 1,2-dihydroxy-3,4-epoxy-1,2,3,4-tetrahydronaphthalene (MNXM9529) + H2O (WATER)
Mass and charge balanced.
Compounds:
- (1R,2S)-1,2-dihydronaphthalene-1,2-diol (MNXM1690; chebi:44343), C10H10O2, charge 0, SMILES O[C@@H]1C2=C(C=CC=C2)C=C[C@@H]1O
- H(+) (MNXM1; mnx:PROTON), H, charge 1, SMILES [H+]
- O2 (MNXM735438; chebi:15379), O2, charge 0, SMILES O=O
- NADPH (MNXM738702; chebi:57783), C21H26N7O17P3, charge -4, SMILES NC(=O)C1=CN([C@@H]2O[C@H](COP(=O)([O-])OP(=O)([O-])OC[C@H]3O[C@@H](N4C=NC5=C4N=CN=C5N)[C@H](OP(=O)([O-])[O-])[C@@H]3O)[C@@H](O)[C@H]2O)C=CC1
- NADP(+) (MNXM5; chebi:58349), C21H25N7O17P3, charge -3, SMILES NC(=O)C1=CC=C[N+]([C@@H]2O[C@H](COP(=O)([O-])OP(=O)([O-])OC[C@H]3O[C@@H](N4C=NC5=C4N=CN=C5N)[C@H](OP(=O)([O-])[O-])[C@@H]3O)[C@@H](O)[C@H]2O)=C1
- 1,2-dihydroxy-3,4-epoxy-1,2,3,4-tetrahydronaphthalene (MNXM9529; chebi:34048), C10H10O3, charge 0, SMILES OC1C2=CC=CC=C2C2OC2C1O
- H2O (WATER; mnx:WATER), H2O, charge 0, SMILES [H]O[H]

The same reaction in each source database:
- ModelSEED: NADPH + O2 + H+ + cis-1,2-Dihydronaphthalene-1,2-diol = H2O + NADP + 1,2-Dihydroxy-3,4-epoxy-1,2,3,4-tetrahydronaphthalene

Names: 1,2-Dihydronaphthalene-1,2-diol, NADPH:oxygen oxidoreductase (RH-hydroxylating or -epoxidizing); R07016

Source identifiers: ModelSEED rxn15649
MetaNetX MNXR173510
